# PIGQ
Organism: Homo sapiens
Identifier: Q9BRB3
Protein name: Phosphatidylinositol N-acetylglucosaminyltransferase subunit Q

Regulation collected from pathway and interaction resources:
1. FOXO1 (Forkhead box protein O1) represses transcription of PIGQ [TFactS; PMID 16492665]
2. Transcription factors without a cited paper, each regulates transcription of PIGQ: E2F4 [PAZAR, RegNetwork, TRED, DoRothEA confidence A]
3. Binding partners, no direction known: PIGA [HINT, HPRD, IntAct, SPIKE; PMID 10944123, 16162815, 9463366, 16189514]; PIGC [HPRD, SPIKE; PMID 9463366, 16189514]; PIGH [HINT, HPRD, IntAct, SPIKE; PMID 33961781, 9463366, 16189514]; SMAD1 [HPRD, SPIKE; PMID 15231748, 16189514]

Intercellular roles and location: intracellular, transmembrane